Candidate Homo sapiens genes, from OCR of the figure and alias matching: DET1

Caption: A genetic model proposing how light-stimulated stomatal development is regulated by interactions among photoreceptors, components of the light signaling pathway, and members of the endogenous developmental pathway. Arrow, positive regulation; T-bar, negative regulation.
Paper: Integration of Signaling Pathways in Stomatal Development. Gregory Bertoni. Plant Cell. 2009 Sep;21(9):2542-2542. PMC2768917, F1
Pathway figure: A genetic model proposing how light-stimulated stomatal development is regulated by interactions among photoreceptors, components of the light signaling pathway, and members of the endogenous developmental pathway
